1-octadecanoyl-2-acetyl-sn-glycero-3-phosphocholine (cpd40561) in ModelSEED biochemistry

formula C28H56NO8P, charge 0; SMILES CCCCCCCCCCCCCCCCCC(=O)OC[C@H](COP(=O)([O-])OCC[N+](C)(C)C)OC(C)=O; InChIKey ILLILTKBYHPOIA-HHHXNRCGSA-N

Synonyms: (2R)-2-acetoxy-3-(octadecanoyloxy)propyl 2-(trimethylazaniumyl)ethyl phosphate; (2R)-2-acetoxy-3-(stearoyloxy)propyl 2-(trimethylazaniumyl)ethyl phosphate; 1-O-Octadecyl-2-O-acetyl-sn-glycero-3-phosphocholine; 1-Stearoyl-2-acetyl-sn-glycero-3-phosphorylcholine; 1-octadecanoyl-2-acetyl-sn-phosphatidylcholine; PC(18:0/2:0); Platelet-activating factor C18

ChEBI 75220

Formed in:
- Acetyl-CoA + 1-18:0-lysoPC <=> CoA + 1-octadecanoyl-2-acetyl-sn-glycero-3-phosphocholine (rxn50707)
Consumed in:
- H2O + 1-octadecanoyl-2-acetyl-sn-glycero-3-phosphocholine => Acetate + H+ + 1-18:0-lysoPC (rxn53696)